Relations of Homo sapiens CFAP97D1 in Comparative Toxicogenomics Database, through Pathway Commons

CFAP97D1 is affected by (+)-catechin [PMID 24763279]; all-trans-retinoic acid [PMID 33167477]; bisphenol F [PMID 31601247]; fulvestrant [PMID 31601247]; lead(0) [PMID 19921347]; methotrexate [PMID 24449571]; tebuconazole [PMID 30458266].